Organism: Homo sapiens
Source: scConnect, family

Members (3):
- VRK1, VRK2, VRK3

Category: Vaccina related kinase (VRK) family